Kinetic measurements of one enzymatic reaction
Vigna radiata: inorganic diphosphatase (EC 3.6.1.1), P21616. Source: The Role of Magnesium, Pyrophosphate, and Their Complexes as Substrates and Activators of the Vacuolar H+-Pumping Inorganic Pyrophosphatase (Studies Using Ligand Protection from Covalent Inhibitors) (PMID 12226285).
  - forward direction; tissue seed; inhibited by 1-Ethyl-3-(3-dimethylaminopropyl)carbodiimide; cofactor Mg2+; rate law Michaelis-Menten; pH 8, 25 °C; concentration(1-Ethyl-3-(3-dimethylaminopropyl)carbodiimide) 0.01 M, concentration(Mg2+) 0 to 0.0006 M, concentration(Bis-Tris-propane diphosphate) 0.0003 M, Km(Mg2+) 2.33e-05 ± 2.7e-06 M
  - forward direction; tissue seed; inhibited by Phenylglyoxal; cofactor Mg2+; pH 8, 25 °C; concentration(Mg2+) 0 to 0.0006 M, Km(Mg2+) 3.1e-05 ± 6.6e-06 M, concentration(Bis-Tris-propane diphosphate) 0.0003 M, concentration(Phenylglyoxal) 0.025 M
  - forward direction; tissue seed; inhibited by N-Ethylmaleimide; cofactor Mg2+; pH 8, 25 °C; concentration(Bis-Tris-propane diphosphate) 0.0003 M, Km(Mg2+) 2.76e-05 ± 3.9e-06 M, concentration(Mg2+) 0 to 0.0006 M, concentration(N-Ethylmaleimide) 2e-05 M
  - forward direction; tissue seed; inhibited by Phenylglyoxal; cofactor Magnesium pyrophosphate, Mg2+; rate law Michaelis-Menten; pH 8, 25 °C; concentration(Bis-Tris-propane diphosphate) 0.0003 M, concentration(Mg2+) 5e-05 to 0.0006 M, Km(Magnesium pyrophosphate) 1.9e-06 ± 1.5e-07 M, concentration(Magnesium pyrophosphate) 0 to 3e-05 M, concentration(Phenylglyoxal) 0.025 M
  - forward direction; tissue seed; inhibited by 1-Ethyl-3-(3-dimethylaminopropyl)carbodiimide; cofactor Mg2+; pH 8, 25 °C; concentration(1-Ethyl-3-(3-dimethylaminopropyl)carbodiimide) 0.01 M, Km(Mg2+) 2e-05 ± 1.7e-06 M, concentration(Mg2+) 0 to 2e-05 M, concentration(Bis-Tris-propane diphosphate) 0.0003 M
  - forward direction; tissue seed; inhibited by Phenylglyoxal; cofactor Magnesium pyrophosphate, Mg2+; pH 8, 25 °C; concentration(Bis-Tris-propane diphosphate) 3e-07 M, concentration(Phenylglyoxal) 0.025 M, Km(Magnesium pyrophosphate) 2.8e-06 ± 4.5e-07 M, concentration(Mg2+) 0.0006 M, concentration(Magnesium pyrophosphate) 0 to 5e-06 M
  - forward direction; tissue seed; inhibited by Phenylglyoxal; cofactor Magnesium pyrophosphate, Mg2+; rate law Michaelis-Menten; pH 8, 25 °C; Km(Mg2+) 1.8e-05 M, concentration(Mg2+) 5e-05 to 0.0006 M, concentration(Bis-Tris-propane diphosphate) 0.0003 M, concentration(Phenylglyoxal) 0.025 M, concentration(Magnesium pyrophosphate) 2e-05 M

Reaction: H2O + Bis-Tris-propane diphosphate <-> Phosphate + Bis-Tris-propane phosphate (SABIO-RK)